MNXR131206: 1-acylglycerophosphocholine O-acyltransferase

Reaction: tetradecanoyl-CoA + 1-Acyl-sn-glycero-3-phosphoethanolamine = 1-Acyl-2-myristoyl-sn-glycero-3-phosphoethanolamine + CoA
Not balanced or not checked.
Compounds:
- tetradecanoyl-CoA (MNXM1104283; chebi:57385), C35H58N7O17P3S, charge -4, SMILES CCCCCCCCCCCCCC(=O)SCCNC(=O)CCNC(=O)[C@H](O)C(C)(C)COP(=O)([O-])OP(=O)([O-])OC[C@H]1O[C@@H](N2C=NC3=C2N=CN=C3N)[C@H](O)[C@@H]1OP(=O)([O-])[O-]
- 1-Acyl-sn-glycero-3-phosphoethanolamine (MNXM1107783; sabiorkM:7316), C6H13NO7P*, charge 0, SMILES [*]C(=O)OCC(O)COP(=O)(O)OCCN
- 1-Acyl-2-myristoyl-sn-glycero-3-phosphoethanolamine (MNXM165459; sabiorkM:27537)
- CoA (MNXM727276; chebi:57287), C21H32N7O16P3S, charge -4, SMILES CC(C)(COP(=O)([O-])OP(=O)([O-])OC[C@H]1O[C@@H](N2C=NC3=C2N=CN=C3N)[C@H](O)[C@@H]1OP(=O)([O-])[O-])[C@@H](O)C(=O)NCCC(=O)NCCS
EC numbers: 2.3.1.23 (1-acylglycerophosphocholine O-acyltransferase)

The same reaction in each source database:
- SABIO-RK 12298: Myristoyl-CoA + 1-Acyl-sn-glycero-3-phosphoethanolamine = Coenzyme A + 1-Acyl-2-myristoyl-sn-glycero-3-phosphoethanolamine
